Possible Homo sapiens genes, matched automatically to the figure's text: COMA, OMP, SRF, SI

Caption: Examples of RRNPP pheromone signaling. (Left) Pheromone source genes, secretion pathways, and processing enzymes. (Right) Cells receive pheromones along one or more regulatory pathways. (a) Rap–Phr systems. Phr peptides are encoded by small open reading frames (sORFs), translocated by the Sec-dependent secretion system, and matured by serine proteases. The oligopeptide permease (Opp) complex imports Phr peptides into the cell, as is true for all RRNPP pathways (, ). Rap proteins modulate three main signal transduction pathways: sporulation, integrative and conjugative element (ICE) transfer, and competence. RapA, B, E, H, and J are each capable of dephosphorylating Spo0F, thus interrupting the phosphorelay from membrane kinases KinA–E to Spo0A, which is a transcriptional regulator of sporulation genes (). RapI increases ImmA-dependent degradation of ImmR, promoting ICEBs1 excision and transfer (). RapC, F, H, and K bind to the DNA-recognition domain of ComA, preventing its ability to regulate transcription of competence-dependent genes (). In each case, Phr binding to the corresponding Rap protein disrupts the ability of Rap proteins to engage their protein targets. (b) PlcR–PapR systems. As seen for Phr peptides above, PapR pheromones are encoded by sORFs and thought to be secreted by the Sec-dependent pathway. Upon binding PapR, PlcR undergoes a conformational change to favor DNA binding and transcriptional activation of genes associated with virulence (, ). (c) NprR–NprX systems. NprX peptide maturation proceeds along the Sec-dependent pathway, and in Bacillus cereus, processing occurs by the NprB neutral protease (). Upon entering the cell, NprX binds NprR and promotes the receptor to adopt a tetrameric structure that enables DNA binding and transcriptional activation of genes necessary for a necrotrophic phase of growth (, , ). In the absence of NprX, NprR forms dimers and does not bind to DNA; instead, like Rap, it functions as a phosphatase of Spo0F (, ). (d) PrgX–sex pheromone systems. Pheromones that induce conjugation, labeled c (light blue), are integral components of lipoproteins that are processed by Signal Peptidase-II and Eep and are exported by the ABC-type transporter PptAB. Inhibitory peptides, labeled i (red), are encoded by sORFs and are also transported and processed by PptAB/Eep (, ). PrgZ, a homolog of the OppA substrate-binding lipoprotein, enhances pheromone importation through the oligopeptide transporter (). PrgX regulates the conjugative transfer of plasmid pCF10 by acting as a transcriptional repressor of conjugation genes. Repression is favored when i is bound to PrgX, which forms PrgX–iCF10 tetramers and binds at two sites to form a DNA loop that occludes RNA polymerase. Repression is disrupted when c binds to form PrgX–cCF10 tetramers, thus altering PrgX’s conformation and allowing transcription to proceed (, ). (e) Rgg–pheromone systems. Several Rgg pathways have been described, but only two are illustrated here. Rgg pheromones are encoded by sORFs and follow a maturation path like that of Enterococcus sex pheromones, by way of the PptAB/Eep transport system (, ). Short hydrophobic peptides (SHPs) are degraded by the endopeptidase PepO, which is the first described pheromone-degradation enzyme for RRNPP systems (). Two pheromones of Streptococcus pyogenes, SHP2 and SHP3, are functionally equivalent; either can bind to Rgg2 or Rgg3 (). Rgg3, without bound ligand, is a transcriptional repressor of genes that affect the surface characteristics of S. pyogenes and cause enhanced lysozyme resistance and cellular aggregation (, , ). When SHP2 or SHP3 binds to the receptors, Rgg3 is displaced from DNA, allowing access for Rgg2 to serve as a transcriptional activator. In other species, Rgg2 and Rgg3 orthologs regulate expression of various behaviors, including production of a cyclical peptide in Streptococcus thermophilus and virulence genes in Streptococcus agalactiae (, , ). Another Rgg system is ComR–ComS. The sORF comS encodes the mature pheromone called XIP, which when bound to ComR, induces transcription of the alternative sigma factor gene sigX, which controls expression of competence-related genes (, , ).
Paper: Genetic and Structural Analyses of RRNPP Intercellular Peptide Signaling of Gram-Positive Bacteria. Matthew B. Neiditch, et al. Annu Rev Genet. 2017 Nov 27;51:311-333. PMC6588834, Figure 1
Pathway figure: Examples of RRNPP pheromone signaling
